# Mitogen-activated protein kinase 8 without Magnesium (Mitogen-activated protein kinase 8, MAPK8, UniProt P45983)

Organism: Homo sapiens
EC: 2.7.11.24

## Function
JNK1 isoforms display different binding patterns:beta-1 preferentially binds to c-Jun, whereas alpha-1, alpha-2, and beta- 2 have a similar low level of binding to both c-Jun or ATF2. However, there is no correlation between binding and phosphorylation, which is achieved at about the same efficiency by all isoforms

## Reactions it takes part in
Transcription factor AP-1 + Mitogen-activated protein kinase 8 without Magnesium => Transcription factor AP-1

## Regulation
Dual specificity mitogen-activated protein kinase kinase 4 activates (+) Mitogen-activated protein kinase 8 without Magnesium
Mitogen-activated protein kinase 8 without Magnesium activates (+) FOS,JUN Complex
Dual specificity mitogen-activated protein kinase kinase 4 and Phosphate activates (+) Mitogen-activated protein kinase 8 without Magnesium
Mitogen-activated protein kinase kinase kinase 1 without Magnesium activates (+) Mitogen-activated protein kinase 8 without Magnesium